Caption: Differential abundance of enzymes involved in A methane and B sulfur metabolism in the CON and PEO groups. Enzymes involved in these metabolic modules are shown in yellow. The blue text represents enzymes enriched in the PEO group, while the red text indicates enzymes enriched or tending to be enriched in the CON group. Inside the navy rectangles are the rumen microbiota that play an important role in the pathway. *P < 0.1, **P < 0.05, ***P < 0.01. Metabolic modules include: M00567: methanogenesis, carbon dioxide to methane, M00563: methanogenesis, methylamine/dimethylamine/trimethylamine to methane, M00357: methanogenesis, acetate to methane, M00356: methanogenesis, methanol to methane, M00596: dissimilatory sulfate reduction, sulfate to hydrogen sulfide (H2S)
Paper: Metataxonomic and metabolomic profiling revealed Pinus koraiensis cone essential oil reduced methane emission through affecting ruminal microbial interactions and host-microbial metabolism. Y. Choi, et al. Anim Microbiome. 2024;6:37. PMC11212255, F5
Pathway figure: Metataxonomic and metabolomic profiling revealed Pinus koraiensis cone essential oil reduced methane emission through affecting ruminal microbial interactions and host-microbial metabolism
